Pathway: L-leucine biosynthesis
Organism: Xanthomonas campestris pv. campestris (strain 8004)

Class: Amino-acid biosynthesis

Sub-pathway: L-leucine from 3-methyl-2-oxobutanoate
Step 1 of 4: 2-isopropylmalate synthase, gene leuA (XC_0837), UniProt Q4UYG1, EC 2.3.3.13
  3-methyl-2-oxobutanoate + acetyl-CoA + H2O = (2S)-2-isopropylmalate + CoA + H(+) [RHEA:21524]
  Cofactors: Mn(2+)
  Location: Cytoplasm
  Function: Catalyzes the condensation of the acetyl group of acetyl-CoA with 3-methyl-2-oxobutanoate (2-ketoisovalerate) to form 3-carboxy-3-hydroxy-4-methylpentanoate (2-isopropylmalate).
  Evidence for the pathway: by sequence model
Step 2 of 4: 3-isopropylmalate dehydratase large subunit, gene leuC (XC_0833), UniProt Q4UYG5, EC 4.2.1.33
  (2R,3S)-3-isopropylmalate = (2S)-2-isopropylmalate [RHEA:32287]
  Cofactors: [4Fe-4S] cluster
  Evidence for the pathway: by sequence model
Step 2 of 4: 3-isopropylmalate dehydratase small subunit, gene leuD (XC_0834), UniProt Q4UYG4, EC 4.2.1.33
  (2R,3S)-3-isopropylmalate = (2S)-2-isopropylmalate [RHEA:32287]
  Function: Catalyzes the isomerization between 2-isopropylmalate and 3-isopropylmalate, via the formation of 2-isopropylmaleate.
  Evidence for the pathway: by sequence model
Step 3 of 4: 3-isopropylmalate dehydrogenase, gene leuB (XC_0836), UniProt Q4UYG2, EC 1.1.1.85
  (2R,3S)-3-isopropylmalate + NAD(+) = 4-methyl-2-oxopentanoate + CO2 + NADH [RHEA:32271]
  Cofactors: Mg(2+), Mn(2+)
  Location: Cytoplasm
  Function: Catalyzes the oxidation of 3-carboxy-2-hydroxy-4-methylpentanoate (3-isopropylmalate) to 3-carboxy-4-methyl-2-oxopentanoate. The product decarboxylates to 4-methyl-2 oxopentanoate.
  Evidence for the pathway: by sequence model
